Butanoate metabolism /// Valine, leucine and isoleucine biosynthesis in an organism that the file does not name
Subsystem of OptFlux repository model iCM925, a genome-scale metabolic model of an organism that the file does not name. It holds 1 reaction and 4 genes.

reaction | equation | compartment | EC | gene rule | PMID
TDPAT | h + pyr + thmpp -> co2 + hethmpp | cytoplasm | - | Cbei_2730 or Cbei_2868 or Cbei_0212 or Cbei_2647 | -

Genes: Cbei_2730, Cbei_2868, Cbei_0212, Cbei_2647